PGAP1 (Homo sapiens): relations recorded in Recon X
The pairs below are inferred automatically from reactions and complexes. Any citations are for those, not for the pair itself.

PGAP1 catalyses a step that follows the step catalysed by GPAA1 [PMID 9356492, 9468317, 10727241, 11483512, 12802054, 14734546 and 1 more]; PIGK [PMID 9356492, 9468317, 10727241, 11483512, 12802054, 14734546 and 1 more]; PIGS [PMID 9356492, 9468317, 10727241, 11483512, 12802054, 14734546 and 1 more]; PIGT [PMID 9356492, 9468317, 10727241, 11483512, 12802054, 14734546 and 1 more]; PIGU [PMID 9356492, 9468317, 10727241, 11483512, 12802054, 14734546 and 1 more].
PGAP1 catalyses a step that precedes the step catalysed by ACAA1 [PMID 8584017, 14734546]; ACAA2 [PMID 8584017, 14734546]; ACAT1 [PMID 8584017, 14734546]; ACAT2 [PMID 8584017, 14734546]; CYP4F2 [PMID 4703570, 9827430, 14734546, 15060085]; CYP4F3 [PMID 4703570, 9827430, 14734546, 15060085]; HADHB [PMID 8584017, 14734546]; MYO5B [PMID 8584017, 14734546].
PGAP1 controls production of hexadecanoic acid [PMID 14734546].